Organism: Arthrobacter sp. (strain FB24)

Sub-pathway: thiamine phosphate from 4-amino-2-methyl-5-diphosphomethylpyrimidine and 4-methyl-5-(2-phosphoethyl)-thiazole
Step 1 of 1: Thiamine-phosphate synthase, gene thiE (Arth_2782), UniProt A0JYP1, EC 2.5.1.3
  2-[(2R,5Z)-2-carboxy-4-methylthiazol-5(2H)-ylidene]ethyl phosphate + 4-amino-2-methyl-5-(diphosphooxymethyl)pyrimidine + 2 H(+) = thiamine phosphate + CO2 + diphosphate [RHEA:47844]
  2-(2-carboxy-4-methylthiazol-5-yl)ethyl phosphate + 4-amino-2-methyl-5-(diphosphooxymethyl)pyrimidine + 2 H(+) = thiamine phosphate + CO2 + diphosphate [RHEA:47848]
  4-methyl-5-(2-phosphooxyethyl)-thiazole + 4-amino-2-methyl-5-(diphosphooxymethyl)pyrimidine + H(+) = thiamine phosphate + diphosphate [RHEA:22328]
  Cofactors: Mg(2+)
  Function: Condenses 4-methyl-5-(beta-hydroxyethyl)thiazole monophosphate (THZ-P) and 2-methyl-4-amino-5-hydroxymethyl pyrimidine pyrophosphate (HMP-PP) to form thiamine monophosphate (TMP).
  Evidence for the pathway: by sequence model

Pathway: thiamine diphosphate biosynthesis (cofactor biosynthesis) in Arthrobacter sp. (strain FB24).
